Kynurenine--oxoglutarate transaminase 3 (CCBL2, UniProt Q6YP21)

Organism: Homo sapiens
EC: 2.6.1.7; 4.4.1.13; 2.6.1.63

Reactions catalysed
Se-Methylselenocysteine => Methylselenopyruvate
Se-Methylselenocysteine => methylselenol
L-Kynurenine => Kynurenic acid

Function
Catalyzes the irreversible transamination of the L-tryptophan metabolite L-kynurenine to form kynurenic acid (KA). May catalyze the beta-elimination of S-conjugates and Se-conjugates of L-(seleno)cysteine, resulting in the cleavage of the C-S or C-Se bond (By similarity). Has transaminase activity towards L-kynurenine, tryptophan, phenylalanine, serine, cysteine, methionine, histidine, glutamine and asparagine with glyoxylate as an amino group acceptor (in vitro). Has lower activity with 2-oxoglutarate as amino group acceptor (in vitro) (By similarity).